Pyruvate fermentation to lactate in Listeria monocytogenes serotype 4b (strain F2365)

Class: Fermentation

Sub-pathway: (S)-lactate from pyruvate
Step 1 of 1: L-lactate dehydrogenase 1, gene ldh1 (LMOf2365_0221), UniProt Q724K3, EC 1.1.1.27
  (S)-lactate + NAD(+) = pyruvate + NADH + H(+) [RHEA:23444]
  Regulation: Allosterically activated by fructose 1,6-bisphosphate (FBP).
  Location: Cytoplasm
  Function: Catalyzes the conversion of lactate to pyruvate.
  Evidence for the pathway: by sequence model
Step 1 of 1: L-lactate dehydrogenase 2, gene ldh2 (LMOf2365_1553), UniProt Q71ZD6, EC 1.1.1.27
  (S)-lactate + NAD(+) = pyruvate + NADH + H(+) [RHEA:23444]
  Location: Cytoplasm
  Function: Catalyzes the conversion of lactate to pyruvate.
  Evidence for the pathway: by sequence model
